Candidate Homo sapiens genes, from OCR of the figure and alias matching: IFNG, LAP, CTNNB1, APC

Caption: The Wnt signaling pathway. A: Role of M2 macrophages in tumor progression: (1) Tumor cells induce the release of chemokines or cytokines; (2) Extravasation of monocytes from the blood vessels; (3) Macrophages are polarized to M1 type (pro-inflammatory); and (4) M2 type (anti-inflammatory) which causes induction of angiogenesis, anaerobic glycolysis, metastasis, invasion/migration, tumor proliferation and immune suppression; B: Representation of the Wnt signaling pathway in the activated and inactivated state and the role of Wnt signaling in different cancer hallmarks for tumor progression. Immune suppression: Tumor-associated macrophage (TAM) intrinsic β catenin signaling; Invasion/migration: TAM intrinsic β catenin signaling (Wnt 5a, Wnt 5b, Wnt 7b); Metastasis: Wnt 1, Wnt 2b, Wnt 3a; Tumor proliferation: TAM intrinsic β catenin signaling (Wnt 1, Wnt 3a, Wnt 5a, Wnt 5b); IFN: Interferon; TNF-α: Tumour necrosis factor-α; GM-CSF: Granulocyte macrophage colony stimulating factor; M-CSF: Macrophage colony-stimulating factor; LPS: Lipopolysaccharide; LRP: Lipoprotein receptor-related protein; GSK-3β: Glycogen synthase kinase-3β; CKIα: Casein kinase Iα; APC: Adenomatous polyposis coli; TCF: T cell factor; LEF: Lymphoid enhancer factor
Paper: Harnessing the power of Calculus bovis: Anti-cancer properties and Wnt pathway modulation in hepatocellular carcinoma. Himanshi Goyal, et al. World J Gastroenterol. 2024 Nov 7;30(41). PMC11551676, F1
Pathway figure: Wnt signaling pathway
